# MUC2
Type: protein
Organism: Homo sapiens
Identifier: Q02817
Protein name: Mucin-2

Curated causal relations that act on it:
- ATOH1 (Transcription factor ATOH1) increases the expression of MUC2 by transcriptional regulation (indirect).
  Evidence (PMID 17000673; Homo sapiens): This study confirms the importance of HATH1 for the development of intestinal secretory cells. The results further suggest that HATH1 is an important factor in the up-regulation of MUC2 expression that occurs in mucinous cancers and signet ring carcinomas.
- CDX2 (Homeobox protein CDX-2) increases the expression of MUC2 by transcriptional regulation.
  Evidence (PMID 12559945; Chlorocebus aethiops, COS cell): COS-7 cells were transiently transfected with a CDX1 or CDX2 expression construct and then used for the luciferase assay, reverse transcription-polymerase chain reaction, and electrophoretic mobility shift assay (EMSA). The CDX2 expression construct activated the MUC2 promoter and increased the endogenous MUC2 mRNA level, while the CDX1 one did not.